Pathway figure: Sclerostin: From Molecule to Clinical Biomarker
Paper: Sclerostin: From Molecule to Clinical Biomarker. Ahmed Omran, et al. Int J Mol Sci. 2022 May;23(9):4751. PMC9104784, F3
Automatic matches of the figure's words to Homo sapiens gene names (unchecked): EPHB2, MAPK1, MAPK3, SOST, WNT1, WNT2, WNT2B, WNT3, WNT3A, WNT4, WNT6, WNT7A, WNT7B, WNT8A, WNT8B, WNT9A, WNT9B, WNT10A, WNT10B, WNT11, WNT16, WNT5A, WNT5B, CTNNB1, ESR1, ERAL1, ESR2

Caption: Regulation of SOST through the estrogen receptor (ER) pathway. Fluid flow shear stress (FFSS) and estradiol (E2) binding to ERβ suppresses ERα binding to the regulatory motif of SOST resulting in SOST down-regulation. Estradiol binding to the ERs triggers the extracellular signal-regulated kinase (ERK) and Wnt/β-catenin, which suppress SOST expression. The ERα ligand independently maintains basal SOST expression and Erβ inhibition prevents down-regulation of SOST. SOST downregulation = black arrow down; SOST upregulation = black arrow up. Created with BioRender.com, accessed on 15 February 2022.
